WRN (Homo sapiens): relations recorded in PhosphoSitePlus

WRN has its phosphorylation controlled by ATM [PMID 10608806, 17525332, 26695548, 31141682]; ATR [PMID 10608806, 17525332, 26695548, 31141682]; CDK2 [PMID 18452278, 18669648, 19413330, 19664994, 19690332, 20860994 and 20 more]; PRKDC [PMID 18452278, 18669648, 19690332, 20516064, 21406692, 21712546 and 11 more].